Candidate Homo sapiens genes, from OCR of the figure and alias matching: FLVCR1, CS, SARDH, SDHB, SORD, SDS, PAM, LRIT1, SHCBP1, ATP8A2, LYST

Caption: The proposed biosynthetic pathway of ellagitannins (oenothein B) in E. angustifolium (modified from data in [39,42]). The metabolic pathway starts with erythrose-4-phosphate and phosphoenolpyruvate (not shown in the figure). The enzymes that catalyse the individual steps from erythrose-4-phosphate and phosphoenolpyruvate are the following: 3-deoxy-D-arabino-heptulosonate-7-phosphate synthase, 3-dehydroquinate synthase, dehydroquinate dehydratase/shikimate dehydrogenase. Further, the biosynthetic steps involve: DQD/SDH—dehydroquinate dehydratase/shikimate dehydrogenase; DHS—dehydratase; SD—shikimate dehydrogenase; SK—shikimate kinase enzyme; EPSPS—5-enolpyruvylshikimate 3-phosphate synthase; CS—chorismate synthase; FMNH2—reduced flavin mononucleotide; PAL—phenylalanine ammonia lyase; C4H—cinnamate 4-hydroxylase; 4CL—4-coumaroyl-CoA ligase; CHS—chalcone synthase; CHI—chalcone isomerase; chorismate mutase prephenate aminotransferase; arogenate dehydrogenase; arogenate dehydratase; PCA—hydroxylase
Paper: Phenological Variations in the Content of Polyphenols and Triterpenoids in Epilobium angustifolium Herb Originating from Ukraine. Liudas Ivanauskas, et al. Plants (Basel). 2024 Jan;13(1). PMC10781012, F5
Pathway figure: Proposed biosynthetic pathway of ellagitannins (oenothein B) in E
